a 5'-end (5'-phospho)-ribonucleoside-RNA (cpd42842) in ModelSEED biochemistry

Formed in:
- H2O + a ribonucleotidyl-ribonucleotide-RNA <=> H+ + a 5'-end (5'-phospho)-ribonucleoside-RNA + a 3'-end ribonucleotide-RNA (rxn56463)
Consumed in:
- 2 S-Adenosyl-L-methionine + a 5'-end (5'-phospho)-ribonucleoside-RNA <=> 2 S-Adenosyl-homocysteine + a 5'-end (5'-bismethylphospho)-ribonucleoside-RNA (rxn54515)
- S-Adenosyl-L-methionine + a 5'-end (5'-phospho)-ribonucleoside-RNA <=> S-Adenosyl-homocysteine + a 5'-end (5'-methylphospho)-ribonucleoside-RNA (rxn54519)